Organism: Homo sapiens
Source: miRTarBase
Content: experimentally tested microRNA to target interactions; genes are those of the organism named

Repressed targets with strong evidence (2):
- TRAF4 (TNF receptor associated factor 4): Luciferase reporter assay, Western blotting, Immunoprecipitaion (IP), qRT-PCR, In situ hybridization (site ACCACCCUC); PMID 32280300
- ZFPM2-AS1 (ZFPM2 antisense RNA 1): Luciferase reporter assay, Western blotting, Immunoprecipitaion (IP), qRT-PCR, In situ hybridization (site AUCACUCUUCCAUAAUGCCUCCA); PMID 32280300

Weak evidence from HITS-CLIP, PMID 19536157 (6):
- SDR9C7 (short chain dehydrogenase/reductase family 9C member 7)
- AP5M1 (adaptor related protein complex 5 subunit mu 1)
- HACD4 (3-hydroxyacyl-CoA dehydratase 4)
- OTUD5 (OTU deubiquitinase 5)
- TRIM67 (tripartite motif containing 67)
- EPGN (epithelial mitogen)

Weak evidence from HITS-CLIP, PMID 22927820 (1):
- ZNF716 (zinc finger protein 716)

Weak evidence from HITS-CLIP, PMID 23313552 (20):
- CPE (carboxypeptidase E)
- SCARF1 (scavenger receptor class F member 1)
- SLC27A1 (solute carrier family 27 member 1)
- SKIL (SKI like proto-oncogene)
- TFDP2 (transcription factor Dp-2)
- GNG4 (G protein subunit gamma 4)
- ZNF850 (zinc finger protein 850)
- HOOK3 (hook microtubule tethering protein 3)
- PPIL4 (peptidylprolyl isomerase like 4)
- GNS (glucosamine (N-acetyl)-6-sulfatase)
- PLCXD1 (phosphatidylinositol specific phospholipase C X domain containing 1)
- PIGR (polymeric immunoglobulin receptor)
- ZNF117 (zinc finger protein 117)
- CCNB1 (cyclin B1)
- GLUL (glutamate-ammonia ligase)
- ZNF749 (zinc finger protein 749)
- CCDC80 (coiled-coil domain containing 80)
- PNO1 (partner of NOB1 homolog)
- NIF3L1 (NGG1 interacting factor 3 like 1)
- TRIOBP (TRIO and F-actin binding protein)

Weak evidence from HITS-CLIP, PMID 23706177 (21):
B4GALT7, CIITA, COX18, DMAC2L, F2RL2, HRH4, IBA57, KATNAL1, MCUR1, MRPS10, PCCB, PLAAT3, PRICKLE1, PRORP, SCAMP4, SCRG1, SMS, TFCP2, THBS1, TRMT9B, ZNF383

Weak evidence from HITS-CLIP, PMID 23824327 (33):
SPC24, IMMP2L, TIMM10B, KLHL26, GALNT2, ZNF581, TBL2, MPHOSPH8, IREB2, ALDOA, IPCEF1, PDE11A, DEFB105A, GLCCI1, NCBP3, RPL28, SIGLEC9, DEFB105B, KLHL23, ZFP62, ANAPC16, TRIM65, HINT1, TRAPPC2, CENPN,
METTL14, SSBP2, RASSF2, PTDSS2, ZC3H8, TMEM67, SAMD5, ARSK

Weak evidence from HITS-CLIP, PMID 24906430 (1):
- ITGA11 (integrin subunit alpha 11)

Weak evidence from HITS-CLIP, PMID 27418678 (5):
CERS4, FXN, PTPN14, RCN2, TVP23C

Weak evidence from HITS-CLIP, PMID 28735896 (1):
- ERC1 (ELKS/RAB6-interacting/CAST family member 1)

Weak evidence from PAR-CLIP, PMID 20371350 (8):
- MRPL12 (mitochondrial ribosomal protein L12)
- NDUFA7 (NADH:ubiquinone oxidoreductase subunit A7)
- EIF4EBP1 (eukaryotic translation initiation factor 4E binding protein 1)
- PCSK9 (proprotein convertase subtilisin/kexin type 9)
- MARS2 (methionyl-tRNA synthetase 2, mitochondrial)
- CPNE5 (copine 5)
- CKAP2L (cytoskeleton associated protein 2L)
- PARP2 (poly(ADP-ribose) polymerase 2)

Weak evidence from PAR-CLIP, PMID 21572407 (6):
- ACOX1 (acyl-CoA oxidase 1)
- KIAA1958 (KIAA1958)
- LUC7L (LUC7 like)
- RSL1D1 (ribosomal L1 domain containing 1)
- SENP5 (SUMO specific peptidase 5)
- ZSWIM6 (zinc finger SWIM-type containing 6)

Weak evidence from PAR-CLIP, PMID 22012620 (3):
- GALNT11 (polypeptide N-acetylgalactosaminyltransferase 11)
- PATZ1 (POZ/BTB and AT hook containing zinc finger 1)
- TMOD2 (tropomodulin 2)

Weak evidence from PAR-CLIP, PMID 22100165 (3):
- KIF6 (kinesin family member 6)
- CCBE1 (collagen and calcium binding EGF domains 1)
- ESF1 (ESF1 nucleolar pre-rRNA processing protein)

Weak evidence from PAR-CLIP, PMID 23446348 (5):
- CSDC2 (cold shock domain containing C2)
- PDGFRA (platelet derived growth factor receptor alpha)
- UBR1 (ubiquitin protein ligase E3 component n-recognin 1)
- STMP1 (short transmembrane mitochondrial protein 1)
- BMP8A (bone morphogenetic protein 8a)

Weak evidence from PAR-CLIP, PMID 23592263 (121):
ACSBG1, ACTR1A, ADD2, AR, ASB6, ATP6V0A2, BCAS4, BPTF, BTG2, C10orf71, CARD8, CDC5L, CDCP1, CLCN5, CLPSL1, CLSPN, CPA4, CRISPLD2, CRKL, CRLF3, CTSV, CYP20A1, CYP51A1, CYP8B1, DCPS,
DDX19A, DHX40, DNAL1, DUSP19, EFNB1, FADS6, FBLIM1, FEM1A, FKBP5, GABRR2, GDE1, GEMIN6, GLG1, GPR156, GRK2, GSR, GUF1, HHIPL1, HIRIP3, HMOX1, HSPA6, IFNLR1, IQSEC2, IRAG1, JOSD1,
LENG8, LETMD1, LIPC, LYRM4, MORN4, MPLKIP, MRPS14, MTHFD2, MTMR12, NARF, NECAB3, NEDD4L, NFAT5, NME1-NME2, NME2, NPY4R, NT5DC3, PAPOLA, PEG10, PFAS, PHAX, PNMA8B, PSD4, RAC1, RDH13,
RESF1, REXO2, SACK1B, SERBP1, SGPP2, SIGLEC14, SLC29A1, SLC35F6, SLFN12L, SMARCD1, SMG1, SNAP23, SNRPD1, SPPL2A, SRRD, STK17B, SVOP, TAF8, TG, THEM6, TIFA, TIMM8A, TIPIN, TLCD2, TMEM184C,
TMEM209, TMEM214, TMEM81, TNFRSF13C, TRIM72, TTC39B, UGGT1, ZER1, ZFAND4, ZNF264, ZNF317, ZNF451, ZNF490, ZNF527, ZNF573, ZNF639, ZNF669, ZNF69, ZNF70, ZNRF3, ZSCAN29

Weak evidence from PAR-CLIP, PMID 24398324 (2):
USH1G, GIGYF1

Weak evidence from PAR-CLIP, PMID 26701625 (92):
- AHDC1 (AT-hook DNA binding motif containing 1)
- AMMECR1L (AMMECR1 like)
- ANKRD52 (ankyrin repeat domain 52)
- ARHGAP35 (Rho GTPase activating protein 35)
- ARHGDIA (Rho GDP dissociation inhibitor alpha)
- ARPIN (actin related protein 2/3 complex inhibitor)
- ATP6V0E1 (ATPase H+ transporting V0 subunit e1)
- B4GALNT1 (beta-1,4-N-acetyl-galactosaminyltransferase 1)
- C17orf75 (chromosome 17 open reading frame 75)
- CCDC127 (coiled-coil domain containing 127)
- CD226 (CD226 molecule)
- CD3G (CD3 gamma subunit of T-cell receptor complex)
- CEP20 (centrosomal protein 20)
- CERS2 (ceramide synthase 2)
- CHST1 (carbohydrate sulfotransferase 1)
- CLU (clusterin)
- CNNM3 (cyclin and CBS domain divalent metal cation transport mediator 3)
- CRY2 (cryptochrome circadian regulator 2)
- DCAF11 (DDB1 and CUL4 associated factor 11)
- DDR1 (discoidin domain receptor tyrosine kinase 1)
- E2F1 (E2F transcription factor 1)
- ECE1 (endothelin converting enzyme 1)
- EEIG1 (estrogen-induced osteoclastogenesis regulator 1)
- ELF3 (E74 like ETS transcription factor 3)
- FAHD1 (FAH domain containing oxaloacetate decarboxylase 1)
- FBXW8 (F-box and WD repeat domain containing 8)
- FGF19 (fibroblast growth factor 19)
- GATAD2A (GATA zinc finger domain containing 2A)
- GCM1 (GCM transcription factor 1)
- GEN1 (GEN1 structure-specific endonuclease)
- HCAR1 (hydroxycarboxylic acid receptor 1)
- HGS (hepatocyte growth factor-regulated tyrosine kinase substrate)
- IGF2R (insulin like growth factor 2 receptor)
- INTS3 (integrator complex subunit 3)
- LINC01556 (long independently transcribed non-coding RNA 1556)
- MAPKAPK5 (MAPK activated protein kinase 5)
- MICB (MHC class I polypeptide-related sequence B)
- MICOS10-NBL1 (MICOS10-NBL1 readthrough)
- MMACHC (metabolism of cobalamin associated C)
- MYPN (myopalladin)
- NACC1 (nucleus accumbens associated 1)
- NANP (N-acetylneuraminic acid phosphatase)
- NBL1 (NBL1, DAN family BMP antagonist)
- NCOR2 (nuclear receptor corepressor 2)
- NHERF1 (NHERF family PDZ scaffold protein 1)
- NIBAN2 (niban apoptosis regulator 2)
- NONO (non-POU domain containing octamer binding)
- NPTXR (neuronal pentraxin receptor)
- NUDT8 (nudix hydrolase 8)
- PCDHB16 (protocadherin beta 16)
- PEAK1 (pseudopodium enriched atypical kinase 1)
- PELP1 (proline, glutamate and leucine rich protein 1)
- PLEC (plectin)
- PLEKHG5 (pleckstrin homology and RhoGEF domain containing G5)
- PLXNB1 (plexin B1)
- PTGES2 (prostaglandin E synthase 2)
- RAB11FIP4 (RAB11 family interacting protein 4)
- RBM23 (RNA binding motif protein 23)
- RETREG2 (reticulophagy regulator family member 2)
- SEC16A (SEC16 homolog A, endoplasmic reticulum export factor)
- SETD5 (SET domain containing 5)
- SFN (stratifin)
- SIAE (sialic acid acetylesterase)
- SLC5A5 (solute carrier family 5 member 5)
- SLC7A5 (solute carrier family 7 member 5)
- SNAPC3 (small nuclear RNA activating complex polypeptide 3)
- SPEM1 (spermatid maturation 1)
- SRF (serum response factor)
- SUPT7L (SPT7 like, STAGA complex subunit gamma)
- TBCCD1 (TBCC domain containing 1)
- TCTN2 (tectonic family member 2)
- TERF1 (telomeric repeat binding factor 1)
- TFAP4 (transcription factor AP-4)
- TRIM6 (tripartite motif containing 6)
- TSKU (tsukushi, small leucine rich proteoglycan)
- TSNARE1 (t-SNARE domain containing 1)
- TSPAN31 (tetraspanin 31)
- TTC9C (tetratricopeptide repeat domain 9C)
- TYRO3 (TYRO3 protein tyrosine kinase)
- ULK2 (unc-51 like autophagy activating kinase 2)
- USP22 (ubiquitin specific peptidase 22)
- WASF2 (WASP family member 2)
- WDR5B (WD repeat domain 5B)
- ZBTB3 (zinc finger and BTB domain containing 3)
- ZCCHC4 (zinc finger CCHC-type containing 4)
- ZNF516 (zinc finger protein 516)
- ZNF560 (zinc finger protein 560)
- ZNF587 (zinc finger protein 587)
- ZNF726 (zinc finger protein 726)
- ZNF793 (zinc finger protein 793)
- ZSCAN22 (zinc finger and SCAN domain containing 22)
- ZYG11A (zyg-11 family member A, cell cycle regulator)

Weak evidence from PAR-CLIP, PMID 27292025 (96):
GGCX, ARL5A, TRPV1, RPL24, MSMO1, ABCF1, LIPH, XTBD1, CHP1, SP140L, PPM1K, GTF3C6, PDK1, BCL10, RTL8C, TRMO, MRNIP, TMEM170A, MED17, ZNF805, TRPM6, DSN1, SHMT1, MMS22L, HAUS3,
WHAMM, FZD4, DENND6B, TTC39C, OCIAD2, DCPH1, NUCB1, CAND1, SNRNP35, BLOC1S5, RDH10, TMED4, PPP1R15A, KLF2, IRGQ, PPIL6, SESN1, AKR7A2, SFXN2, TMEM33, COLCA1, ERN1, RNF125, CPM, RPL18A,
VCAM1, TMEM216, KIF3A, ATF7IP, C1GALT1C1, ATM, L2HGDH, EEF2K, SLC30A10, FOXP4, TMPRSS12, LPAR2, FOSL2, ZNF124, TRIM45, SGSM2, CANX, MRRF, BKGD, ABCG8, BTLA, ARPP19, RASA4, FLCN, C6orf132,
DDX19B, SFXN3, SLC27A4, SUSD1, MAGI3, IER5, ANKMY1, ZNF619, NEURL4, RGS9BP, COTL1, CRCP, BNIP2, PTCD2, NCAPG2, LIN54, MPZL3, NKAP, MTPAP, GNPTG, OR2A4

microRNA: hsa-miR-3612
